Organism: Mycobacterium leprae (strain TN)

Sub-pathway: ppGpp from GTP
Step 1 of 2: Probable GTP pyrophosphokinase, gene relA (ML0491), UniProt Q49640, EC 2.7.6.5
  GTP + ATP = guanosine 3'-diphosphate 5'-triphosphate + AMP [RHEA:22088]

Pathway: ppGpp biosynthesis (purine metabolism) in Mycobacterium leprae (strain TN).
